Curated chemical-gene interactions, Comparative Toxicogenomics Database
Organism: Homo sapiens

Effects on cell and tissue processes:
- [sodium arsenite affects heterocycle metabolic process] which results in increased abundance of the compound, in Hep G2 Cells (PMID 38734222)

Compound: xanthotoxol (MeSH C021768)
